L-ascorbate degradation in Escherichia coli O6:K15:H31 (strain 536 / UPEC)

Class: Cofactor degradation

Sub-pathway: D-xylulose 5-phosphate from L-ascorbate
Step 1 of 4: Probable L-ascorbate-6-phosphate lactonase UlaG, gene ulaG (ECP_4437), UniProt Q0T9K1, EC 3.1.1.-
  L-ascorbate 6-phosphate + H2O = 3-dehydro-L-gulonate 6-phosphate [RHEA:28803]
  Cofactors: a divalent metal cation
  Location: Cytoplasm
  Evidence for the pathway: by sequence model
Step 2 of 4: 3-keto-L-gulonate-6-phosphate decarboxylase UlaD, gene ulaD (ECP_4441), UniProt Q0T9J7, EC 4.1.1.85
  3-dehydro-L-gulonate 6-phosphate + H(+) = L-xylulose 5-phosphate + CO2 [RHEA:14353]
  Cofactors: Mg(2+)
  Evidence for the pathway: by sequence model
Step 3 of 4: L-ribulose-5-phosphate 3-epimerase UlaE, gene ulaE (ECP_4442), UniProt Q0T9J6, EC 5.1.3.22
  L-ribulose 5-phosphate = L-xylulose 5-phosphate [RHEA:18497]
  Evidence for the pathway: by sequence model
Step 4 of 4: L-ribulose-5-phosphate 4-epimerase UlaF, gene ulaF (ECP_4443), UniProt Q0T9J5, EC 5.1.3.4
  L-ribulose 5-phosphate = D-xylulose 5-phosphate [RHEA:22368]
  Cofactors: Zn(2+)
  Evidence for the pathway: by sequence model
